Organism: Gloeothece citriformis (strain PCC 7424) (Cyanothece sp. (strain PCC 7424))

Member: Phosphate acyltransferase, gene plsX (PCC7424_1042), UniProt B7KJP7, EC 2.3.1.274
  a fatty acyl-[ACP] + phosphate = an acyl phosphate + holo-[ACP] [RHEA:42292]
  Location: Cytoplasm
  Evidence for the pathway: by sequence model

Pathway: phospholipid metabolism (lipid metabolism) in Gloeothece citriformis (strain PCC 7424) (Cyanothece sp. (strain PCC 7424)).
